Organism: Glycyrrhiza echinata (Licorice)

Sub-pathway: trans-4-coumarate from trans-cinnamate
Step 1 of 1: Trans-cinnamate 4-monooxygenase, gene CYP73A14, UniProt Q96423, EC 1.14.14.91
  (E)-cinnamate + reduced [NADPH--hemoprotein reductase] + O2 = (E)-4-coumarate + oxidized [NADPH--hemoprotein reductase] + H2O + H(+) [RHEA:10608]
  Cofactors: heme
  Location: Membrane; Single-pass membrane protein
  Function: Catalyzes the first oxidative step of the phenylpropanoid pathway in higher plants by transforming trans-cinnamate into p-coumarate (By similarity). The compounds formed by this pathway are essential components for lignification, pollination, and defense against ultraviolet light, predators and pathogens (By similarity).
  Evidence for the pathway: curator inference

Pathway: trans-4-coumarate biosynthesis (phenylpropanoid metabolism) in Glycyrrhiza echinata (Licorice).
